Organism: Pseudomonas aeruginosa PAO1
Location: Unknown
General function: proteolysis
Specific function: metalloendopeptidase activity, metallopeptidase activity

Gene Ontology
Component: membrane
Function: metalloendopeptidase activity; metallopeptidase activity
Process: proteolysis

Protein: hypothetical protein (PA4632)